Carbamate kinase (gene ARCC, UniProt Q4L9V7, HMDBP12521)

Organism: Staphylococcus haemolyticus JCSC1435
EC: 2.7.2.2
Domains: AA_kinase (PF00696)

Associated metabolites:
Carbamoyl

Pathways:
Arginine biosynthesis (map00220); carbamoyl phosphate degradation; Carbon metabolism (map01200); Microbial metabolism in diverse environments (map01120); Nitrogen metabolism (map00910); Purine metabolism (map00230)

Gene Ontology:
Biological process: arginine metabolic process; carbamoyl phosphate catabolic process
Cellular component: cytoplasm
Molecular function: ATP binding; carbamate kinase activity

References:
PMID 16237012